Ortholog: U4/U6.U5 tri-snRNP component SNU23
KEGG ortholog K12848
Symbol: SNU23

Pathways:
- Spliceosome (map03040)

Functional classification:
- KEGG Orthology (KO) > Brite Hierarchies > Protein families: genetic information processing > Spliceosome
- Spliceosome > Complex B > U4/U6.U5 tri-snRNP components > U4/U6.U5 tri-snRNP related factors

Genes in model organisms:
- Homo sapiens (human): ZMAT2
- Mus musculus (house mouse): Zmat2
- Drosophila melanogaster (fruit fly): CG11586
- Caenorhabditis elegans (nematode): snu-23
- Saccharomyces cerevisiae (budding yeast): SNU23
- Rattus norvegicus (rat): Zmat2
- Danio rerio (zebrafish): zmat2
- Oryza sativa japonica (Japanese rice): 4334674

References:
- Stevens SW et al. Biochemical and genetic analyses of the U5, U6, and U4/U6 x U5 small nuclear ribonucleoproteins from Saccharomyces cerevisiae. RNA 7:1543-53 (2001)
